Organism: Homo sapiens

Complexes listed under this subunit:
1. [this subunit] x2 [PDB; PDB:3cpf]
2. DHPS x4, [this subunit] [PDB; PDB:8a0e]

Subunit: EIF5A